Organism: Homo sapiens
Source: CORUM
Cell line: A431D cells
Purification: fluorescence microscopy
Reference: PMID 31331966

Subunits (2):
- NECTIN4 (nectin cell adhesion molecule 4): Nectin-4
- NECTIN1 (nectin cell adhesion molecule 1): Nectin-1

Complex: NECTIN1-NECTIN4 complex
Internalized NECTIN1-NECTIN4 complexes follow the endocytic pathway. In another study (PMID: 25275122) formation of the NECTIN1-NECTIN4 complex was also shown using co-immunoprecipitation.
Functions: endocytosis
Drugs: Using flow cytometry experiments in Rat1(E) fibroblasts, it was shown that enfortumab vedotin inhibits the formation of the NECTIN1-NECTIN4 complex (PMID: 27013195).
